Gria1
Organism: Mus musculus
Protein name: Glutamate receptor 1

Ligands in cell-cell communication lists:
1. Areg (Amphiregulin): listed by NicheNet v1; predicted
2. Cnih2 (Protein cornichon homolog 2): listed by ConnectomeDB2025; PMID 23522044
3. Glu (made or released through Gls+Slc17a6+Slc17a7+Slc17a8): listed by NeuronChatDB; Neurotransmitter
4. L-Glutamic acid: listed by MEBOCOST; metabolite receptor; PMID 7957959, 20579352
5. Prrt1 (Proline-rich transmembrane protein 1): listed by ConnectomeDB2025; PMID 34408636
6. Slc17a6+Gls: listed by CellChatDB v2; Glutamate signalling; non-protein signaling; PMID 24155668, 14612154
7. Slc17a6+Gls2: listed by CellChatDB v2; Glutamate signalling; non-protein signaling; PMID 24155668, 14612154
8. Slc17a7+Gls: listed by CellChatDB v2; Glutamate signalling; non-protein signaling; PMID 24155668, 14612154
9. Slc17a7+Gls2: listed by CellChatDB v2; Glutamate signalling; non-protein signaling; PMID 24155668, 14612154
10. Slc17a8+Gls: listed by CellChatDB v2; Glutamate signalling; non-protein signaling; PMID 24155668, 14612154
11. Slc17a8+Gls2: listed by CellChatDB v2; Glutamate signalling; non-protein signaling; PMID 24155668, 14612154
12. Slc1a1+Gls: listed by CellChatDB v2; Glutamate signalling; non-protein signaling; PMID 24155668, 14612154
13. Slc1a1+Gls2: listed by CellChatDB v2; Glutamate signalling; non-protein signaling; PMID 24155668, 14612154
14. Slc1a2+Gls: listed by CellChatDB v2; Glutamate signalling; non-protein signaling; PMID 24155668, 14612154
15. Slc1a2+Gls2: listed by CellChatDB v2; Glutamate signalling; non-protein signaling; PMID 24155668, 14612154
16. Slc1a3+Gls: listed by CellChatDB v2; Glutamate signalling; non-protein signaling; PMID 24155668, 14612154
17. Slc1a3+Gls2: listed by CellChatDB v2; Glutamate signalling; non-protein signaling; PMID 24155668, 14612154
18. Slc1a6+Gls: listed by CellChatDB v2; Glutamate signalling; non-protein signaling; PMID 24155668, 14612154
19. Slc1a6+Gls2: listed by CellChatDB v2; Glutamate signalling; non-protein signaling; PMID 24155668, 14612154
20. Slc1a7+Gls: listed by CellChatDB v2; Glutamate signalling; non-protein signaling; PMID 24155668, 14612154
21. Slc1a7+Gls2: listed by CellChatDB v2; Glutamate signalling; non-protein signaling; PMID 24155668, 14612154
22. Tgfa (Protransforming growth factor alpha): listed by NicheNet v1; predicted